EC 1.14.14.126: beta-amyrin 28-monooxygenase

Other names: beta-amyrin 28-oxidase; CYP16A75; CYP716A12; CYP716A52v2
Class: Oxidoreductases (EC 1.-.-.-) > Acting on paired donors, with incorporation or reduction of molecular oxygen. The oxygen incorporated need not be derived from O2 (EC 1.14.-.-) > With reduced flavin or flavoprotein as one donor, and incorporation of one atom of oxygen (EC 1.14.14.-)
Reaction catalysed:
- beta-amyrin + 3 reduced [NADPH--hemoprotein reductase] + 3 O2 = oleanolate + 3 oxidized [NADPH--hemoprotein reductase] + 4 H2O + 4 H(+)
Rhea reactions: beta-amyrin + 3 reduced [NADPH--hemoprotein reductase] + 3 O2 = oleanolate + 3 oxidized [NADPH--hemoprotein reductase] + 4 H2O + 4 H(+) (RHEA:43068)
Comments:
- A cytochrome P450 (heme-thiolate) protein found in plants.
- The enzyme is involved in the biosynthesis of oleanane-type triterpenoids, such as ginsenoside Ro.
- The enzyme from Medicago truncatula (barrel medic) (CYP716A12) can also convert alpha-amyrin and lupeol to ursolic acid and betulinic acid, respectively.
- The enzyme from Maesa lanceolata (false assegai) (CYP16A75) does not catalyze the reaction to completion, resulting in accumulation of both intermediates.
- Formerly EC 1.14.13.201.
Cofactors recorded on its proteins: heme (10)
Pathways recorded on its proteins:
- Secondary metabolite biosynthesis; terpenoid biosynthesis (3)

Swiss-Prot proteins (10 in 7 organisms):
- Barbarea vulgaris (Yellow rocket) (Erysimum barbarea): CYP716A81 (A0A0U2U8U5)
- Kalopanax septemlobus (Castor aralia) (Acanthopanax septemlobus): CYP716A94 (A0A0S2II38)
- Medicago truncatula (Barrel medic) (Medicago tribuloides): CYP716A12 (Q2MJ20)
- Panax ginseng (Korean ginseng): CYP716A52v2 (I7C6E8)
- Saponaria officinalis (Common soapwort) (Lychnis saponaria): CYP716A378 (A0AAW1NEA3), CYP716A379 (A0AAW1JA93)
- Solanum lycopersicum (Tomato) (Lycopersicon esculentum): CYP716A44 (A0A3Q7HBJ5), CYP716A46 (K4CEE8)
- Vitis vinifera (Grape): CYP716A15 (F6H9N6), CYP716A17 (A5BFI4)
